Level of organisation: Organ
Component: process metamorphosis (GO:0007552), action delayed
Component: process metamorphosis (GO:0007552), action increased
Upstream events: Thyroxine (T4) in serum, Decreased; Decreased, Triiodothyronine (T3) in tissues; Increased, Thyroxine (T4) in serum; Altered, Thyroid hormone-dependent gene expression
Taxa (evidence): African clawed frog (high)
Life stages: Development (high)
Sex: Unspecific (high)

Name: Altered, Amphibian metamorphosis
Key event 1101, AOP-Wiki

Part of:
- Thyroperoxidase inhibition leading to altered amphibian metamorphosis (AOP 175, as adverse outcome)
- Sodium Iodide Symporter (NIS) Inhibition leading to altered amphibian metamorphosis (AOP 176, as adverse outcome)
- Iodotyrosine deiodinase (IYD) inhibition leading to altered amphibian metamorphosis (AOP 188, as adverse outcome)
- Type I iodothyronine deiodinase (DIO1) inhibition leading to altered amphibian metamorphosis (AOP 189, as adverse outcome)
- Type II iodothyronine deiodinase (DIO2) inhibition leading to altered amphibian metamorphosis (AOP 190, as adverse outcome)
- Type III iodotyrosine deiodinase (DIO3) inhibition leading to altered amphibian metamorphosis (AOP 191, as adverse outcome)
- Pendrin inhibition leading to altered amphibian metamorphosis (AOP 192, as adverse outcome)
- Dual oxidase (DUOX) inhibition leading to altered amphibian metamorphosis (AOP 193, as adverse outcome)
- Hepatic nuclear receptor activation leading to altered amphibian metamorphosis (AOP 194, as adverse outcome)
- Competitive binding to thyroid hormone carrier protein transthyretin (TTR) leading to altered amphibian metamorphosis (AOP 366, as adverse outcome)
- Competitive binding to thyroid hormone carrier protein thyroid binding globulin (TBG) leading to altered amphibian metamorphosis (AOP 367, as adverse outcome)

How it works:
Vertebrate metamorphosis is a biological transformation process that transitions an organism from one life stage to another; it is defined by growth of new tissues, programmed death of other tissues and physiological transformation of yet other tissues (Laudet, 2011; Brown and Cai, 2007). In the case of most amphibians, metamorphosis mediates the transition from aquatic to terrestrial life, while in bony and jawless fish, metamorphosis mediates transitions between life stages that offer various advantages for survival and reproduction. In vertebrates, metamorphosis is orchestrated by the hypothalamus-pituitary-thyroid (HPT) axis involving complex timing of gene expression/repression within various tissues, whereas in some cases across taxonomic classes, metamorphosis has been shown to be controlled very differently by the HPT axis.
Thyroid hormone-mediated amphibian metamorphosis can be characterized by three phases during larval development: (1) pre-metamorphosis, (2) pro-metamorphosis and (3) metamorphic climax. All three of these phases coincide with activity states of the HPT axis. Pre-metamorphosis is characterized by a fully aquatic organism with low-level function of the thyroid gland and very low circulating levels of thyroid hormone. Pro-metamorphosis is characterized by the onset of full thyroid axis function and the initiation of rising levels of thyroid hormone in the plasma, with consequential changes in anatomy and physiology defining the transition from aquatic to terrestrial life. Metamorphic climax occurs when circulating thyroid hormone levels peak, which subsequently decrease to levels maintained homeostatically as adults. This climax period also represents the time at which all anatomical and physiological changes induced by thyroid hormone have either been initiated or are already completed. Detailed descriptions of these processes are reviewed by Brown and Cai (2007).
Altered metamorphosis occurs when these thyroid hormone-mediated processes are perturbed, primarily during pro-metamorphosis and metamorphic climax. These perturbations can lead to either, delayed/arrested development, accelerated development or asynchronous development depending on the xenobiotic mode of action or MIE. Genetic defects or xenobiotic exposure that reduce thyroid hormone synthesis can delay metamorphosis, and in extreme cases, can completely arrest development. The most profound impacts on TH-mediated metamorphosis have be demonstrated through inhibition of key proteins in the TH synthesis pathway including the sodium-iodide symporter (Tietge et al., 2005, 2010; Hornung et al., 2010) and thyroperoxidase (Degitz et al., 2005; Tietge et al., 2010, 2013; Hornung et al., 2010, 2015). Alternatively, agonism of the thyroid axis through inhibition of negative feedback at the level of the hypothalamus-pituitary, or premature activation of thyroid receptor-mediated transcription can accelerate metamorphosis (Degitz et al., 2005), which can lead to asynchronous development due to errors in gene expression timing across the various metamorphic tissues. Asynchronous development can also occur due to inhibition of deiodinase (DIO) enzymes in peripheral tissues. DIO enzymes are responsible for activation and catabolism of TH; when dio gene expression profiles are altered, or the enzymes themselves undergo chemical inhibition, the imbalance of prohormone (T4), active hormone (T3) and inactive hormone (rT3, T2) can cause aberrant tissue development.

How it is measured or detected:
Rates of metamorphosis in model amphibian species, Xenopus laevis, are measured multiple ways, both of which rely on a developmental staging atlas developed by Nieuwkoop and Faber (NF)(1994). The method utilized within the 21 d Amphibian Metamorphosis Assay regulatory test guideline (OECD, 2009; US EPA 2009) relate the distribution of developmental stage of control larvae to the distributions of developmental stages of treated/exposed larvae. These data are typically analyzed for differences from control using non-parametric statistical approaches such as the Kruskal-Wallis test followed by Dunn's test for pairwise comparisons. The method utilized within the Larval Amphibian Growth and Development Assay regulatory test guideline (OECD, 2015; US EPA 2015) relate the number of days to reach metamorphic climax (NF stage 62) in control larvae to the number of days to NF stage 62 in treated/exposed larvae. These data are typically analyzed for differences from control using a Cox mixed-effects proportional hazard model.
Asynchronous development is identified as disruption of the relative timing of morphogenic milestones and/or somatic development within a single larvae undergoing metamorphosis. The inability to identify an organism's developmental stage based on accepted criteria, such as outlined in Nieuwkoop and Faber (1994) for Xenopus sp. or Gosner (1960) for anurans, constitutes evidence of asynchronous development and would be counted as an incidence. Evaluations of severity are possible but the accuracy and resolution of the results would depend on the experience of the observer. One possible statistical approach for analyzing these data collected from a regulatory test guideline (OECD, 2009, 2015) would be a Rao-Scott-Cochran-Armitage by slices test (Green et al., 2014), as is often used for analysis of histopathology incidence and severity data.

Taxonomic applicability:
Anurans
Xenopus laevis

References:
Brown, D.D. and Cai, L., 2007. Amphibian metamorphosis. Developmental biology, 306(1), pp.20-33.
Degitz, S.J., Holcombe, G.W., Flynn, K.M., Kosian, P.A., Korte, J.J. and Tietge, J.E., 2005. Progress towards development of an amphibian-based thyroid screening assay using Xenopus laevis. Organismal and thyroidal responses to the model compounds 6-propylthiouracil, methimazole, and thyroxine. Toxicological sciences, 87(2), pp.353-364.
Gosner, K.L., 1960. A simplified table for staging anuran embryos and larvae with notes on identification. Herpetologica, 16(3), pp.183-190.
Green, J.W., Springer, T.A., Saulnier, A.N. and Swintek, J., 2014. Statistical analysis of histopathological endpoints. Environmental toxicology and chemistry, 33(5), pp.1108-1116.
Hornung, M.W., Degitz, S.J., Korte, L.M., Olson, J.M., Kosian, P.A., Linnum, A.L. and Tietge, J.E., 2010. Inhibition of thyroid hormone release from cultured amphibian thyroid glands by methimazole, 6-propylthiouracil, and perchlorate. Toxicological Sciences, 118(1), pp.42-51.
Laudet, V., 2011. The origins and evolution of vertebrate metamorphosis. Current Biology, 21(18), pp.R726-R737.
Nieuwkoop, P.D. and Faber, J., 1994. Normal Table of Xenopus laevis (Daudin) Garland Publishing. New York, 252.
OECD. (2009). Test No. 231: Amphibian Metamorphosis Assay, OECD Guidelines for the Testing of Chemicals, Section 2. OECD Publishing, Paris.
OECD. (2015). Test No. 241: The Larval Amphibian Growth and Development Assay (LAGDA), OECD Guidelines for the Testing of Chemicals, Section 2. OECD Publishing, Paris.
Tietge, J.E., Butterworth, B.C., Haselman, J.T., Holcombe, G.W., Hornung, M.W., Korte, J.J., Kosian, P.A., Wolfe, M. and Degitz, S.J., 2010. Early temporal effects of three thyroid hormone synthesis inhibitors in Xenopus laevis. Aquatic Toxicology, 98(1), pp.44-50.
Tietge, J.E., Holcombe, G.W., Flynn, K.M., Kosian, P.A., Korte, J.J., Anderson, L.E., Wolf, D.C. and Degitz, S.J., 2005. Metamorphic inhibition of Xenopus laevis by sodium perchlorate: effects on development and thyroid histology. Environmental Toxicology and Chemistry, 24(4), pp.926-933.
Tietge, J.E., Degitz, S.J., Haselman, J.T., Butterworth, B.C., Korte, J.J., Kosian, P.A., Lindberg-Livingston, A.J., Burgess, E.M., Blackshear, P.E. and Hornung, M.W., 2013. Inhibition of the thyroid hormone pathway in Xenopus laevis by 2-mercaptobenzothiazole. Aquatic toxicology, 126, pp.128-136.
U.S. EPA. (2009). OCSPP 890.1100: Amphibian Metamorphosis Assay (AMA), Endocrine Disruptor Screening Program Test Guidelines, 890 Series. Available at: www.regulations.gov, ID: EPA-HQ-OPPT-2009-0576-0002. Accessed March 20, 2020.
U.S. EPA. (2015). OCSPP 890.2300: Larval Amphibian Growth and Development Assay (LAGDA), Endocrine Disruptor Screening Program Test Guidelines, 890 Series. Available at: www.regulations.gov, ID: EPA-HQ-OPPT-2014-0766-0020. Accessed March 20, 2020.